SBSN (Homo sapiens): relations recorded in Comparative Toxicogenomics Database
This database curates links between chemicals and genes. Its gene-to-gene pairs are inferred by rule, often only because both genes are linked to the same chemical, so the cited papers may not show a direct effect.

SBSN has its state changed by ABCC1 [PMID 12018890, 23052202, 26598702]; AQP9 [PMID 15336539, 16968895, 19100828, 23563754, 25953102, 26598702]; CSF3 [PMID 22940758, 26598702]; SLC2A1 [PMID 17064664, 26598702].
SBSN is affected by Arsenic [PMID 32525701]; Arsenic Trioxide [PMID 26598702]; CH-223191 [PMID 28655636]; Licochalcone B [PMID 33647349]; Resveratrol [PMID 23557933]; S-(1,2-dichlorovinyl)-L-cysteine [PMID 35811015]; acetylsalicylic acid [PMID 17303692]; aflatoxin B1 [PMID 30157460]; aristolochic acid A [PMID 33212167]; bisphenol A [PMID 27685785, 30816183, 32528016, 34947998]; butanal [PMID 25014914, 26079696]; cisplatin [PMID 27392435]; cyclosporin A [PMID 27989131]; dexamethasone [PMID 25047013]; fonofos [PMID 22847954]; heptanal [PMID 25014914]; hexadecanoic acid [PMID 32347412]; lipopolysaccharide [PMID 35811015]; octanal [PMID 25014914]; parathion [PMID 22847954]; pentanal [PMID 25014914, 26079696]; propanal [PMID 25014914, 26079696]; terbufos [PMID 22847954]; tungsten molecular entity [PMID 28666766]; valproic acid [PMID 29154799].
SBSN is affected by versicolorin A [PMID 32106047].